MNXR97662: DTTP transport via dADP antiport

Reaction: dTTP [side 1] + dADP [side 2] = dTTP [side 2] + dADP [side 1]
Mass and charge balanced. Transport between compartments.
Compounds:
- dTTP (MNXM394; chebi:37568), C10H13N2O14P3, charge -4, SMILES CC1=CN([C@H]2C[C@H](O)[C@@H](COP(=O)([O-])OP(=O)([O-])OP(=O)([O-])[O-])O2)C(=O)NC1=O
- dADP (MNXM735047; chebi:57667), C10H12N5O9P2, charge -3, SMILES NC1=NC=NC2=C1N=CN2[C@H]1C[C@H](O)[C@@H](COP(=O)([O-])OP(=O)([O-])[O-])O1

The same reaction in each source database:
- BiGG DNDPt49m (DTTP transport via dADP antiport): DADP C10H12N5O9P2 [cytosol] + DTTP C10H13N2O14P3 [mitochondrion] = DTTP C10H13N2O14P3 [cytosol] + DADP C10H12N5O9P2 [mitochondrion]
- VMH DNDPt49m: dADP [mitochondrion] + dTTP [cytosol] => dADP [cytosol] + dTTP [mitochondrion]
